Donepezil
Mus musculus, Comparative Toxicogenomics Database, MeSH D000077265

Donepezil results in decreased activity of protein:
- Ache (PMID 18061284)
- Bche (PMID 18656440)

Donepezil results in decreased expression of protein:
- Mmp9 (PMID 21750701)
- Nppb (PMID 19879468)

Donepezil results in increased abundance of protein:
- App (PMID 18061284)

Interactions in context:
- Donepezil inhibits the reaction [Celecoxib results in increased activity of ACHE protein] (PMID 18208924, 18343489)
- Donepezil inhibits the reaction [Scopolamine results in increased activity of ACHE protein] (PMID 34371027)
- Donepezil inhibits the reaction [Streptozocin results in increased activity of ACHE protein] (PMID 18208924, 18343489, 23060470)
- Donepezil inhibits the reaction [Cyclophosphamide results in decreased expression of AMH protein] (PMID 38825044)
- Donepezil inhibits the reaction [APP protein modified form affects the localization of RELA protein] (PMID 24189446)
- Donepezil inhibits the reaction [APP protein modified form results in increased expression of NOS2 protein] (PMID 24189446)
- Donepezil inhibits the reaction [APP protein modified form results in increased expression of PTGS2 protein] (PMID 24189446)
- Donepezil inhibits the reaction [APP protein modified form results in increased expression of TNF protein] (PMID 24189446)
- Donepezil inhibits the reaction [Streptozocin results in increased expression of APP protein] (PMID 30481507)
- Donepezil inhibits the reaction [1-Methyl-4-phenylpyridinium inhibits the reaction [IL4 protein results in increased expression of ARG1 mRNA]] (PMID 26114860)
- Donepezil inhibits the reaction [1-Methyl-4-phenylpyridinium inhibits the reaction [IL4 protein results in increased expression of ARG1 protein]] (PMID 26114860)
- Donepezil inhibits the reaction [Streptozocin results in increased expression of BACE1 protein] (PMID 30481507)
- Donepezil inhibits the reaction [Scopolamine results in increased expression of BAX protein] (PMID 34371027)
- Donepezil inhibits the reaction [Scopolamine results in decreased expression of BCL2 protein] (PMID 34371027)
- Donepezil inhibits the reaction [Scopolamine results in decreased expression of BDNF mRNA] (PMID 34371027)
- Donepezil inhibits the reaction [Cyclophosphamide results in increased expression of CASP3 protein] (PMID 38825044)
- Donepezil inhibits the reaction [Scopolamine results in increased activity of CASP3 protein] (PMID 34371027)
- Donepezil inhibits the reaction [Scopolamine results in decreased activity of CAT protein] (PMID 34371027)
- Donepezil inhibits the reaction [Streptozocin results in decreased activity of CAT protein] (PMID 30481507)
- Donepezil inhibits the reaction [1-Methyl-4-phenylpyridinium inhibits the reaction [IL4 protein results in increased expression of CHIL3 mRNA]] (PMID 26114860)
- Donepezil inhibits the reaction [1-Methyl-4-phenylpyridinium inhibits the reaction [IL4 protein results in increased expression of CHIL3 protein]] (PMID 26114860)
- Donepezil inhibits the reaction [Scopolamine results in decreased expression of EGR1 protein] (PMID 29133030)
- Donepezil inhibits the reaction [1-Methyl-4-phenylpyridinium inhibits the reaction [IL4 protein results in increased expression of FIZ1 mRNA]] (PMID 26114860)
- Donepezil inhibits the reaction [1-Methyl-4-phenylpyridinium inhibits the reaction [IL4 protein results in increased expression of FIZ1 protein]] (PMID 26114860)
- Donepezil inhibits the reaction [Scopolamine results in decreased expression of FOS protein] (PMID 29133030)
- Donepezil inhibits the reaction [Lipopolysaccharides results in decreased phosphorylation of GSK3B protein] (PMID 34874107)
- Donepezil inhibits the reaction [1-Methyl-4-phenylpyridinium inhibits the reaction [IL4 protein results in increased expression of IL10]] (PMID 26114860)
- Donepezil inhibits the reaction [1-Methyl-4-phenylpyridinium inhibits the reaction [IL4 protein results in increased expression of IL13]] (PMID 26114860)
- Donepezil inhibits the reaction [1-Methyl-4-phenylpyridinium results in increased expression of IL1B mRNA] (PMID 26114860)
- Donepezil inhibits the reaction [1-Methyl-4-phenylpyridinium results in increased expression of IL1B protein] (PMID 26114860)
- Donepezil inhibits the reaction [Streptozocin results in increased expression of IL1B protein] (PMID 30481507)
- Donepezil inhibits the reaction [Valproic Acid results in increased expression of IL1B protein] (PMID 31369746)
- Donepezil inhibits the reaction [1-Methyl-4-phenylpyridinium inhibits the reaction [IL4 protein results in increased expression of TGFB2]] (PMID 26114860)
- Donepezil inhibits the reaction [1-Methyl-4-phenylpyridinium inhibits the reaction [IL4 protein results in increased phosphorylation of STAT6 protein]] (PMID 26114860)
- Donepezil inhibits the reaction [1-Methyl-4-phenylpyridinium results in increased expression of IL6 mRNA] (PMID 26114860)
- Donepezil inhibits the reaction [1-Methyl-4-phenylpyridinium results in increased expression of IL6 protein] (PMID 26114860)
- Donepezil inhibits the reaction [Cyclophosphamide results in increased expression of IL6 protein] (PMID 38825044)
- Donepezil inhibits the reaction [Lipopolysaccharides results in increased expression of IL6 protein] (PMID 34874107)
- Donepezil inhibits the reaction [Streptozocin results in increased expression of IL6 protein] (PMID 30481507)
- Donepezil inhibits the reaction [Valproic Acid results in increased expression of IL6 protein] (PMID 31369746)
- Donepezil inhibits the reaction [Scopolamine results in decreased expression of JUN protein] (PMID 29133030)
- Donepezil results in decreased expression of and results in decreased activity of MMP9 protein (PMID 21750701)
- Donepezil inhibits the reaction [Streptozocin results in increased activity of MPO protein] (PMID 23060470)
- Donepezil inhibits the reaction [Cyclophosphamide results in increased expression of NLRP3 protein] (PMID 38825044)
- Donepezil inhibits the reaction [Valproic Acid results in increased expression of NOS2 protein] (PMID 31369746)
- Donepezil inhibits the reaction [Valproic Acid results in increased expression of PTGS2 protein] (PMID 31369746)
- Donepezil inhibits the reaction [Cyclophosphamide results in increased expression of RELA protein] (PMID 38825044)
- Donepezil inhibits the reaction [Lipopolysaccharides results in increased expression of RELA protein] (PMID 34874107)
- Donepezil inhibits the reaction [Valproic Acid results in increased expression of RELA protein] (PMID 31369746)
- Donepezil inhibits the reaction [Scopolamine results in decreased expression of SYP mRNA] (PMID 34371027)
- Donepezil inhibits the reaction [Cyclophosphamide results in increased expression of TLR4 protein] (PMID 38825044)
- Donepezil inhibits the reaction [1-Methyl-4-phenylpyridinium results in increased expression of TNF mRNA] (PMID 26114860)
- Donepezil inhibits the reaction [1-Methyl-4-phenylpyridinium results in increased expression of TNF protein] (PMID 26114860)
- Donepezil inhibits the reaction [Cyclophosphamide results in increased expression of TNF protein] (PMID 38825044)
- Donepezil inhibits the reaction [Lipopolysaccharides results in increased expression of TNF protein] (PMID 34874107)
- Donepezil inhibits the reaction [Streptozocin results in increased expression of TNF protein] (PMID 30481507)
- Donepezil inhibits the reaction [Valproic Acid results in increased expression of TNF protein] (PMID 31369746)

Effects on cell and tissue processes:
- Donepezil inhibits the reaction [Scopolamine results in decreased acetylcholine biosynthetic process], in Hippocampus (PMID 29133030)
- Donepezil inhibits the reaction [Lipopolysaccharides results in increased apoptotic chromosome condensation], in Neocortex (PMID 34874107)
- Donepezil inhibits the reaction [Lipopolysaccharides results in increased apoptotic chromosome condensation], in Hippocampus (PMID 34874107)
- Donepezil inhibits the reaction [APP protein modified form results in increased cell population proliferation], in Brain, Astrocytes (PMID 24189446)
- Donepezil inhibits the reaction [[Scopolamine affects detection of oxidative stress] which results in increased abundance of Nitrites], in Brain (PMID 34371027)
- Donepezil inhibits the reaction [[Scopolamine affects detection of oxidative stress] which results in increased abundance of Thiobarbituric Acid Reactive Substances], in Brain (PMID 34371027)
- Donepezil inhibits the reaction [[Scopolamine affects detection of oxidative stress] which results in increased protein oxidation], in Brain (PMID 34371027)
- Donepezil inhibits the reaction [[Scopolamine affects glutathione metabolic process] which results in decreased abundance of Glutathione], in Brain (PMID 34371027)
- Donepezil inhibits the reaction [Scopolamine affects learning] (PMID 34371027)
- Donepezil inhibits the reaction [Streptozocin results in decreased learning] (PMID 30481507)
- Donepezil inhibits the reaction [Scopolamine results in increased lipid catabolic process], in Hippocampus (PMID 29133030)
- Donepezil inhibits the reaction [Scopolamine affects memory] (PMID 34371027)
- Donepezil inhibits the reaction [Scopolamine results in decreased memory] (PMID 29133030)
- Donepezil inhibits the reaction [Streptozocin results in decreased memory] (PMID 30481507)
- Donepezil inhibits the reaction [APP protein modified form results in increased microglial cell proliferation], in Brain (PMID 24189446)
- Donepezil inhibits the reaction [Cyclophosphamide results in increased negative regulation of ovarian follicle development], in Ovary, Ovarian Follicle (PMID 38825044)
- Donepezil inhibits the reaction [Lipopolysaccharides results in increased negative regulation of phosphatidylinositol 3-kinase activity], in Neocortex (PMID 34874107)
- Donepezil inhibits the reaction [Lipopolysaccharides results in increased negative regulation of protein kinase B signaling], in Neocortex (PMID 34874107)
- Donepezil inhibits the reaction [Lipopolysaccharides results in increased negative regulation of protein kinase B signaling], in Hippocampus (PMID 34874107)
- Donepezil results in increased negative regulation of toll-like receptor 4 signaling pathway, in Ovary (PMID 38825044)
- Donepezil inhibits the reaction [APP protein modified form results in increased nitric oxide biosynthetic process], in Microglia, Cell Line (PMID 24189446)
- Donepezil inhibits the reaction [Streptozocin results in increased nitric oxide biosynthetic process], in Hippocampus (PMID 30481507)
- Donepezil inhibits the reaction [Cyclophosphamide results in increased ovarian follicle atresia], in Ovary, Ovarian Follicle (PMID 38825044)
- Donepezil inhibits the reaction [Valproic Acid results in increased positive regulation of behavioral fear response] (PMID 31369746)
- Donepezil inhibits the reaction [Lipopolysaccharides results in increased positive regulation of cell size], in Neocortex (PMID 34874107)
- Donepezil inhibits the reaction [Lipopolysaccharides results in increased positive regulation of cell size], in Hippocampus (PMID 34874107)
- Donepezil inhibits the reaction [Lipopolysaccharides results in increased positive regulation of cytolysis], in Neocortex (PMID 34874107)
- Donepezil inhibits the reaction [Lipopolysaccharides results in increased positive regulation of cytolysis], in Hippocampus (PMID 34874107)
- Donepezil inhibits the reaction [Galactose results in increased positive regulation of microglial cell activation], in Brain, Cerebral Cortex (PMID 36878094)
- Donepezil inhibits the reaction [Cyclophosphamide results in increased positive regulation of nitric oxide biosynthetic process], in Ovary (PMID 38825044)
- Donepezil inhibits the reaction [Lipopolysaccharides results in increased positive regulation of phagocytosis], in Neocortex (PMID 34874107)
- Donepezil inhibits the reaction [Lipopolysaccharides results in increased positive regulation of phagocytosis], in Hippocampus (PMID 34874107)
- Donepezil inhibits the reaction [Cyclophosphamide results in decreased regulation of antral ovarian follicle growth], in Ovary, Ovarian Follicle (PMID 38825044)
- Donepezil results in decreased regulation of organ growth, in Heart (PMID 19879468)
- Donepezil inhibits the reaction [Scopolamine results in decreased superoxide dismutase activity], in Hippocampus (PMID 29133030)
- Donepezil inhibits the reaction [Scopolamine results in decreased superoxide dismutase activity], in Brain (PMID 34371027)
- Donepezil inhibits the reaction [Streptozocin results in decreased superoxide dismutase activity], in Hippocampus (PMID 30481507)
- Donepezil inhibits the reaction [Streptozocin results in decreased superoxide dismutase activity], in Frontal Lobe (PMID 30481507)
